Platr4, Yap1, Tead4 mouse PMID:36347239
Organism: Mus musculus
Type: Gene Ontology causal activity model

Activities:
1. activity of Platr4 [mutant phenotype: PMID 36347239]
   is causally upstream of or within cardiac cell fate commitment [mutant phenotype: PMID 36347239]
2. activity of Platr4 [mutant phenotype: PMID 36347239]
   is causally upstream of or within protein complex scaffold activity [mutant phenotype: PMID 36347239]
3. activity of Platr4 [mutant phenotype: PMID 36347239]
   is causally upstream of or within gene expression [mutant phenotype: PMID 36347239]
4. activity of Platr4 [mutant phenotype: PMID 36347239]
   is causally upstream of or within cardiac muscle cell differentiation [mutant phenotype: PMID 36347239]
5. activity of Platr4 [mutant phenotype: PMID 36347239]
   is causally upstream of or within heart valve development [mutant phenotype: PMID 36347239]
6. protein binding, enabled by Platr4 [physical interaction: PMID 36347239]
7. lncRNA binding, enabled by Yap1 [direct assay: PMID 36347239]
8. lncRNA binding, enabled by Tead4 [direct assay: PMID 36347239]

Gene products: Platr4, Tead4, Yap1